Enzyme: KDM3A
Organism: Homo sapiens
Modification: demethylation
Protein name: Lysine-specific demethylase 3A

Substrates and sites (the sources may list a subunit or partner of the modifying enzyme):
H3-3B: Lys10 [SIGNOR; PMID 16603237]
H3-4: Lys10 [SIGNOR; PMID 16603237]
H3-5: Lys10 [SIGNOR; PMID 16603237]
H3-7: Lys10 [SIGNOR; PMID 16603237]
H3C13: Lys10 [SIGNOR; PMID 16603237]